RRM2B: pathway-derived functional interactions
Reactome functional interaction network. Organism: Homo sapiens.

- RRM2B acts on [catalysis] GLRX, TXN.
- RRM2B is acted on by [expression control] CREB1, NFKB1, POU2F1, TP53.
- RRM2B is functionally linked, without direction, to [same complex] RRM1.